Relations of Homo sapiens CRTC2 in Comparative Toxicogenomics Database, through Pathway Commons
Pathway Commons computed the links between genes from records about chemicals. Many just mean that two genes share a chemical or a treatment in the cited papers.

CRTC2 has its expression controlled by INS [PMID 28628672]; WNT1 [PMID 30171970].
CRTC2 has its state changed by OGA.
CRTC2 is affected by (-)-epigallocatechin 3-gallate [PMID 31195006]; 2,2',4,4',5,5'-hexachlorobiphenyl [PMID 27589886]; 3-isobutyl-1-methyl-7H-xanthine [PMID 28628672]; 4,4'-sulfonyldiphenol [PMID 28628672]; Copper [PMID 30911355]; FR900359 [PMID 37730182]; Glyphosate [PMID 31295307]; Lactic Acid [PMID 30851411]; N(alpha)-methyl-L-tryptophan [PMID 31054353]; Resveratrol [PMID 23557933]; all-trans-retinoic acid [PMID 33167477]; cadmium atom [PMID 35301059]; caffeine [PMID 31195006, 35688186]; cannabidiol [PMID 30096889]; chelator [PMID 30911355]; cisplatin [PMID 27594783]; copper(II) sulfate [PMID 19549813]; cyclosporin A [PMID 25562108]; dexamethasone [PMID 28628672]; doxorubicin [PMID 29803840]; enzyme inhibitor [PMID 23301498]; ginsenoside Rg2 [PMID 22062806]; indometacin [PMID 28628672]; lead(0) [PMID 19921347]; paraquat.
CRTC2 is affected by phenobarbital [PMID 19159669]; sirolimus [PMID 23440206]; torkinib [PMID 23440206]; urethane [PMID 28818685].